iYali: Various types of N-glycan biosynthesis
Organism: Yarrowia lipolytica
2 reactions and 5 genes.

1. alpha 1,2-mannosyltransferase (y000192), EC 2.4.1.-
   beta-D-mannosyldiacetylchitobiosyldiphosphodolichol + GDP-alpha-D-mannose -> alpha-D-mannosyl-beta-D-mannosyldiacetylchitobiosyldiphosphodolichol + GDP + H+  (Golgi)
   Genes: YALI0A06589g or YALI0B01672g or YALI0E01892g or YALI0F25817g
   Evidence: PMID 14752117, 21623372, 8631921, 9020857

2. beta-1,4 mannosyltransferase (y000228), EC 2.4.1.142
   GDP-alpha-D-mannose + N,N'-diacetylchitobiosyldiphosphodolichol -> beta-D-mannosyldiacetylchitobiosyldiphosphodolichol + GDP  (cytoplasm)
   Genes: YALI0E34133g
   Evidence: PMID 6368538
   Note: Reaction included due to orthology with S. cerevisiae gene, added by getModelFromHomology